Possible Homo sapiens genes, matched automatically to the figure's text: CPP, GAN, PIF1, CP

Caption: Schematic plot of significantly differentially expressed genes involved in GA metabolism and signaling under CK, CCC, and PBZ treatments in roots and shoots. The plant growth retardants CCC and PBZ restricted the gene expression in the GA metabolism pathway both in the root and shoot in (A)–(D), and PBZ/CCC treatment raised the gene expression in the GA signaling pathway in roots in A and B, but decreased them in shoots in (C,D). The genes with red color indicated upregulation, and the green color genes were down regulated.
Paper: Comprehensive Transcriptome Reveals an Opposite Regulatory Effect of Plant Growth Retardants in Controlling Seedling Overgrowth between Roots and Shoots. Yanhai Ji, et al. Int J Mol Sci. 2019 Jul;20(13):3307. PMC6650903, F4
Pathway figure: Schematic plot of significantly differentially expressed genes involved in GA metabolism and signaling under CK, CCC, and PBZ treatments in roots and shoots
